Ortholog: 4-hydroxy-2,2'-bipyrrole-5-methanol synthase
KEGG ortholog K21784
Symbol: pigH, redN

Reactions catalysed:
- Pyrrolyl-2-carboxyl-S-[acyl-carrier protein] + Malonyl-CoA + L-Serine <=> 4-Hydroxy-2,2'-bipyrrole-5-methanol + CoA + Acyl-carrier protein + 2 CO2 + H2O (R11667)

Pathways:
- Prodigiosin biosynthesis (map00333)
- Metabolic pathways (map01100)
- Biosynthesis of secondary metabolites (map01110)

Modules:
- Prodigiosin biosynthesis, L-proline => prodigiosin (M00837)
- Undecylprodigiosin biosynthesis, L-proline => undecylprodigiosin (M00838)

Cross-references:
- COG: COG0156 COG0236

References:
- Williamson NR et al. Biosynthesis of the red antibiotic, prodigiosin, in Serratia: identification of a novel 2-methyl-3-n-amyl-pyrrole (MAP) assembly pathway, definition of the terminal condensing enzyme, and implications for undecylprodigiosin biosynthesis in Streptomyces. Mol Microbiol 56:971-89 (2005) doi:10.1111/j.1365-2958.2005.04602.x
- Harris AK et al. The Serratia gene cluster encoding biosynthesis of the red antibiotic, prodigiosin, shows species- and strain-dependent genome context variation. Microbiology 150:3547-60 (2004) doi:10.1099/mic.0.27222-0
